Elowitz2000 - Repressilator (BioModels BIOMD0000000012)

Organism: Escherichia coli
Publication: PMID 10659856
Annotated as: GO:0040029

Elowitz2000 - Repressilator
This model describes the deterministic version of the repressilator system.
The authors of this model (see reference) use three transcriptional repressor systems that are not part of any natural biological clock to build an oscillating network that they called the repressilator. The model system was induced in Escherichia coli.
In this system, LacI (variable X is the mRNA, variable PX is the protein) inhibits the tetracycline-resistance transposon tetR (Y, PY describe mRNA and protein). Protein tetR inhibits the gene Cl from phage Lambda (Z, PZ: mRNA, protein),and protein Cl inhibits lacI expression. With the appropriate parameter values this system oscillates.
This model is described in the article:
A synthetic oscillatory network of transcriptional regulators.
Elowitz MB, Leibler S.
Nature. 2000 Jan; 403(6767):335-338
Abstract:
Networks of interacting biomolecules carry out many essential functions in living cells, but the 'design principles' underlying the functioning of such intracellular networks remain poorly understood, despite intensive efforts including quantitative analysis of relatively simple systems. Here we present a complementary approach to this problem: the design and construction of a synthetic network to implement a particular function. We used three transcriptional repressor systems that are not part of any natural biological clock to build an oscillating network, termed the repressilator, in Escherichia coli. The network periodically induces the synthesis of green fluorescent protein as a readout of its state in individual cells. The resulting oscillations, with typical periods of hours, are slower than the cell-division cycle, so the state of the oscillator has to be transmitted from generation to generation. This artificial clock displays noisy behaviour, possibly because of stochastic fluctuations of its components. Such 'rational network design may lead both to the engineering of new cellular behaviours and to an improved understanding of naturally occurring networks.
The model is based upon the equations in Box 1 of the paper; however, these equations as printed are dimensionless, and the correct dimensions have been returned to the equations, and the parameters set to reproduce Figure 1C (left).
The original model was generated by B.E. Shapiro using Cellerator version 1.0 update 2.1127 using Mathematica 4.2 for Mac OS X (June 4, 2002), November 27, 2002 12:15:32, using (PowerMac,PowerPC, Mac OS X,MacOSX,Darwin).
Nicolas Le Novere provided a corrected version generated by SBMLeditor on Sun Aug 20 00:44:05 BST 2006. This removed the EmptySet species. Ran fine on COPASI 4.0 build 18.
Bruce Shapiro revised the model with SBMLeditor on 23 October 2006 20:39 PST. This defines default units and correct reactions. The original Cellerator reactions while being mathematically correct did not accurately reflect the intent of the authors. The original notes were mostly removed because they were mostly incorrect in the revised version. Tested with MathSBML 2.6.0.
Nicolas Le Novere changed the volume to 1 cubic micrometre, to allow for stochastic simulation.
Changed by Lukas Endler to use the average livetime of mRNA instead of its halflife and a corrected value of alpha and alpha0.
Moreover, the equations used in this model were clarified, cf. below.
The equations given in box 1 of the original publication are rescaled in three respects (lowercase letters denote the rescaled, uppercase letters the unscaled number of molecules per cell):
the time is rescaled to the average mRNA lifetime, t_ave: τ = t/t_ave
the mRNA concentration is rescaled to the translation efficiency eff: m = M/eff
the protein concentration is rescaled to Km: p = P/Km
α in the equations should be in units of rescaled proteins per promotor and cell, and β is the ratio of the protein to the mRNA decay rates or the ratio of the mRNA to the protein halflife.
In this version of the model α and β are calculated correspondingly to the article, while p and m where just replaced by P/Km resp. M/eff and all equations multiplied by 1/t_ave . Also, to make the equations easier to read, commonly used variables derived from the parameters given in the article by simple rules were introduced.
The parameters given in the article were:
promotor strength (repressed) ( tps_repr ): 5*10 -4 transcripts/(promotor*s)
promotor strength (full) ( tps_active ): 0.5 transcripts/(promotor*s)
mRNA half life, τ 1/2,mRNA : 2 min
protein half life, τ 1/2,prot : 10 min
K M : 40 monomers/cell
Hill coefficient n: 2
From these the following constants can be derived:
average mRNA lifetime ( t_ave ):
τ 1/2,mRNA /ln(2)
= 2.89 min
mRNA decay rate ( kd_mRNA ):
ln(2)/ τ 1/2,mRNA
= 0.347 min -1
protein decay rate ( kd_prot ):
ln(2)/ τ 1/2,prot
transcription rate ( a_tr ):
tps_active*60
= 29.97 transcripts/min
transcription rate (repressed) ( a0_tr ):
tps_repr*60
= 0.03 transcripts/min
translation rate ( k_tl ):
eff*kd_mRNA
= 6.93 proteins/(mRNA*min)
α :
a_tr*eff*τ 1/2,prot /(ln(2)*K M )
= 216.4 proteins/(promotor*cell*Km)
α 0 :
a0_tr*eff*τ 1/2,prot /(ln(2)*K M )
= 0.2164 proteins/(promotor*cell*Km)
β :
k_dp/k_dm
= 0.2
Annotation by the Kinetic Simulation Algorithm Ontology (KiSAO):
To reproduce the simulations run published by the authors, the model has to be simulated with any of two different approaches. First, one could use a deterministic method ( KISAO_0000035 ) with continuous variables ( KISAO_0000018 ). One sample algorithm to use is the CVODE solver ( KISAO_0000019 ). Second, one could simulate the system using Gillespie's direct method ( KISAO_0000029 ), which is a stochastic method ( KISAO_0000036 ) supporting adaptive timesteps ( KISAO_0000041 ) and using discrete variables ( KISAO_0000016 ).

Compartments: cell (size 1) GO:0005623

Species
- LacI protein: symbol PX; initial 0; UniProt P03023 lacI. lacI inhibitor
- TetR protein: symbol PY; initial 0; UniProt P04483 tetR. Tet repressor protein
- cI protein: symbol PZ; initial 0; UniProt P03034 cI. lambda repressor
- LacI mRNA: symbol X; initial 0; CHEBI:33699; KEGG C00046; UniProt P03023 lacI
- TetR mRNA: symbol Y; initial 20; CHEBI:33699; KEGG C00046; UniProt P04483 tetR
- cI mRNA: symbol Z; initial 0; CHEBI:33699; KEGG C00046; UniProt P03034 cI

Reactions
1. degradation of LacI transcripts (degradation): LacI mRNA => (nothing)
   rate = kd_mRNA * X
   GO:0006402
2. degradation of TetR transcripts (degradation): TetR mRNA => (nothing)
   rate = kd_mRNA * Y
   GO:0006402
3. degradation of CI transcripts (degradation): cI mRNA => (nothing)
   rate = kd_mRNA * Z
   GO:0006402
4. translation of LacI (translation): (nothing) => LacI protein
   essential activator: LacI mRNA
   rate = k_tl * X
   GO:0006412
5. translation of TetR (translation): (nothing) => TetR protein
   essential activator: TetR mRNA
   rate = k_tl * Y
   GO:0006412
6. translation of CI (translation): (nothing) => cI protein
   essential activator: cI mRNA
   rate = k_tl * Z
   GO:0006412
7. degradation of LacI (degradation): LacI protein => (nothing)
   rate = kd_prot * PX
   GO:0030163
8. degradation of TetR (degradation): TetR protein => (nothing)
   rate = kd_prot * PY
   GO:0030163
9. degradation of CI (degradation): cI protein => (nothing)
   rate = kd_prot * PZ
   GO:0030163
10. transcription of LacI (transcription): (nothing) => LacI mRNA
   partial inhibitor: cI protein
   rate = a0_tr + a_tr * KM^n / (KM^n + PZ^n)
   GO:0006351
11. transcription of TetR (transcription): (nothing) => TetR mRNA
   partial inhibitor: LacI protein
   rate = a0_tr + a_tr * KM^n / (KM^n + PX^n)
   GO:0006351
12. transcription of CI (transcription): (nothing) => cI mRNA
   partial inhibitor: TetR protein
   rate = a0_tr + a_tr * KM^n / (KM^n + PY^n)
   GO:0006351

Rules and equations
- t_ave = tau_mRNA / ln(2)
- beta = tau_mRNA / tau_prot
- k_tl = eff / t_ave
- a_tr = (ps_a - ps_0) * 60
- a0_tr = ps_0 * 60
- kd_prot = ln(2) / tau_prot
- kd_mRNA = ln(2) / tau_mRNA
- alpha = a_tr * eff * tau_prot / (ln(2) * KM)
- alpha0 = a0_tr * eff * tau_prot / (ln(2) * KM)

Parameters
eff (translation efficiency) = 20; n = 2; KM = 40; tau_mRNA (mRNA half life) = 2; tau_prot (protein half life) = 10; ps_a (tps_active) = 0.5; ps_0 (tps_repr) = 0.0005